# hepatocellular carcinoma

Organism: Homo sapiens
Source: PhosphoSitePlus disease-associated sites

Proteins with increased modification (10):
- EGFR (epidermal growth factor receptor): Y869-p increased; PMID 16936701
- FOXA2 (forkhead box A2): S111-p increased; S107-p increased; PMID 22196886
- MET (MET proto-oncogene, receptor tyrosine kinase): Y1234-p increased; Y1235-p increased; PMID 21455220
- NPM1 (nucleophosmin 1): T237-p increased; T234-p increased; PMID 26536659
- PTK2 (protein tyrosine kinase 2): Y397-p increased (Phosphorylated Y379 is overexpressed in hepaocellular carcinoma, and correlated with tumor stage, vascular invasion, and intrahepatic  metastasis,); PMID 20180147
- RELA (RELA proto-oncogene, NF-kB subunit): S536-p increased (fibrolamellar hepatocellular carcinoma.  high levels of phosphorylation in 88% of fibrolamellar hepatocellular carcinoma sample, 10% of normal liver samples.); PMID 20224721
- RXRA (retinoid X receptor alpha): S260-p increased; PMID 11826406
- SREBF1 (sterol regulatory element binding transcription factor 1): R321-m2 increased (correlates with poor prognosis); T59-p increased (T59  phosphorylation is correlated with poor prognosis in HCC patients.); PMID 26759235, 29514980
- STAT3 (signal transducer and activator of transcription 3): Y705-p increased; PMID 22153071
- TP53 (tumor protein p53): S392-p increased; R249-p increased; mutation of site; PMID 21455220, 29225033

Proteins with other changes (4):
- H2AX (H2A.X variant histone): S139-p  (recurrence/metastasis of HCC); PMID 25537504
- ITGB1 (integrin subunit beta 1): T789-p ; T788-p ; PMID 19115199
- SMAD2 (SMAD family member 2): S255-p ; S245-p ; S250-p ; PMID 19115199
- STMN1 (stathmin 1): S25-p  (there was a signifcant increase of stathmin expression in metastatic hepatic cancer, implying that the phosphorylation status of stathmin S25 may be involved in the invasion and metastasis of HCC); PMID 26505358
